Our proposed model of nsDNA-induced APOL1 expression through engagement of the cGAS/IFI16-STING pathway in human immortalized AB8/13 podocytes
Nucleosomal dsDNA Stimulates APOL1 Expression in Human Cultured Podocytes by Activating the cGAS/IFI16-STING Signaling Pathway. Shamara E. Davis, et al. Sci Rep. 2019;9:15485. PMC6820523, F9

Our proposed model of nsDNA-induced APOL1 expression through engagement of the cGAS/IFI16-STING pathway in human immortalized AB8/13 podocytes. Binding of cytosolic nsDNA by cGAS and IFI16 activates STING, which subsequently activates TBK1. Activated TBK1 phosphorylates IRF3, which promotes transcription of APOL1 and IFNβ. IFNβ released from the cells (or exogenous IFNβ) binds to IFNAR. IFNAR-associated JAK1 and Tyk2 kinases then phosphorylate STAT1, which promotes transcription of APOL1 and IFI16. A putative IFI16-mediated activation of STING is indicated by a dashed arrow. A potential cooperation between cGAS and IFI16 is indicated by a double-headed arrow. Deficient STING phosphorylation observed in cGAS- or IFI16-knockdown cells (Fig. ) suggests that nsDNA-induced APOL1 expression may be mediated by a phospho-STING-independent pathway, marked by a green arrow. A dual JAK1/JAK2 inhibitor Ruxolitinib (Ruxo) suppresses STAT1 activation and thereby inhibits IFI16 expression and STAT1-mediated APOL1 expression. Since IFNAR-mediated signaling involves JAK1 but not JAK2, our model only depicts the inhibition of JAK1 by Ruxo. Ruxo does not affect IRF3-mediated APOL1 expression.

Possible Homo sapiens genes, matched automatically to the figure's text: IRF3, TBK1, APOL1, TYK2, JAK1, STAT1, CGAS, IFI16
